One subsystem of OptFlux repository model iLB1027, a genome-scale metabolic model of an organism that the file does not name: 1 reaction and 2 genes.
The model file names no subsystems; reactions are grouped by the subsystem or pathway that their identifiers have in BiGG, VMH, KEGG or MetaCyc, so a group may be only a fragment of its pathway.

- NAD+ + Choline => H+ + NADH + Betaine aldehyde in the cytoplasm. Choline dehydrogenase (EC 1.1.1, 1.1.1.1), encoded by G_309504 or G_311396.

Genes: G_309504, G_311396

Subsystem: Other Amino Acid Metabolism